Biosynthesis of secondary metabolites (SABIO-RK pathway) (part 6 of 7)

877. H2O + Glycine + 5,10-Methylenetetrahydrofolate <-> L-Serine + 5,6,7,8-Tetrahydrofolate
   glycine hydroxymethyltransferase (EC 2.1.2.1): Arabidopsis thaliana SHM4 (O23254), SHM2 (Q94C74), SHM3 (Q94JQ3); Bombyx mori 692975 (Q2F5L3); Escherichia coli glyA (P0A825); Geobacillus stearothermophilus glyA (Q7SIB6); Glycine max; Homo sapiens SHMT1 (P34896), SHMT2 (P34897); Macaca radiata; Oryctolagus cuniculus SHMT1 (P07511); Ovis aries SHMT1 (P35623); Plasmodium falciparum SHMT (Q8I566); Plasmodium vivax A5K8L9; Rattus norvegicus Shmt2 (Q5U3Z7), Shmt1 (Q6TXG7); Trypanosoma cruzi V5BBD6; Vigna radiata
   activators (+): L-Lysine; L-Methionine; NADH; Thiamine monophosphate
   inhibitors (-): 5,10-Methenyltetrahydrofolate; 5-Methyltetrahydrofolate; AMP; ATP; Aminopterin; Cycloserine; Dichloromethotrexate; Folate; Glycine; Methotrexate
   cofactors: Pyridoxal phosphate
878. NAD+ + H2O + IMP <-> NADH + H+ + XMP
   IMP dehydrogenase (EC 1.1.1.205): Borrelia burgdorferi guaB (P49058); Candida albicans IMH3 (Q59Q46); Cryptosporidium parvum 56k.02 (Q8T6T2); Escherichia coli guaB (P0ADG7); Homo sapiens IMPDH2 (P12268), IMPDH1 (P20839); Leishmania donovani P21620; Pneumocystis carinii GUA1 (Q12658); Saccharomyces cerevisiae IMD2 (P38697), IMD3 (P50095); Streptococcus pyogenes; Toxoplasma gondii Q4VRV8; Tritrichomonas foetus IMPDH (P50097); Vigna unguiculata impdh (Q84XA3)
   activators (+): K+
   inhibitors (-): 4-Carboxamido-2-beta-D-ribofuranosylselenazolyl (5'+5')adenosine methylenediphosphonic acid; ADP; AMP; Cs+; GMP; K+; Li+; Mizoribine monophosphate; Mycophenolic acid; NH4+; Na+; Thiazole-4-carboxamide adenine dinucleotide; Tiazofurin; beta-Methylene thiazole-4-carboxamide adenine dinucleotide
879. 5-Aminolevulinate <-> (S)-4-Amino-5-oxopentanoate
880. 2 5-Aminolevulinate <-> 2 H2O + Porphobilinogen
   porphobilinogen synthase (EC 4.2.1.24): Escherichia coli hemB (P0ACB2)
   cofactors: Zn2+
881. 3-Phosphonopyruvate <-> CO2 + 2-Phosphonoacetaldehyde
   phosphonopyruvate decarboxylase (EC 4.1.1.82): Bacteroides fragilis
   activators (+): Mg2+
882. AminoDAHP <-> Phosphate + AminoDHQ
883. 2-Dehydro-3-deoxy-D-arabino-heptonate 7-phosphate <-> Phosphate + 3-Dehydroquinate
   3-dehydroquinate synthase (EC 4.2.3.4): Actinidia chinensis DHQS (U3KRF2); Aspergillus nidulans aromA (P07547); Escherichia coli aroB (P07639); Pyrococcus furiosus aroB (Q8U0A8)
   cofactors: Co2+; NAD+
884. NADP+ + Geraniol <-> H+ + NADPH + Geranial
   cinnamyl-alcohol dehydrogenase (EC 1.1.1.195): Ocimum basilicum CAD1 (Q2KNL5)
   geraniol dehydrogenase (EC 1.1.1.183): Ocimum basilicum GEDH1 (Q2KNL6)
   8-hydroxygeraniol dehydrogenase (EC 1.1.1.324): Rauvolfia serpentina
885. NAD+ + Geraniol <-> NADH + H+ + Geranial
   alcohol dehydrogenase (EC 1.1.1.1): Arabidopsis thaliana ADH2 (Q96533)
886. H+ + NADPH + O2 + (-)-Limonene <-> H2O + NADP+ + (-)-trans-Isopiperitenol
887. H+ + NADPH + O2 + (-)-Limonene <-> H2O + NADP+ + (-)-trans-Carveol
888. H+ + NADPH + O2 + (-)-Limonene <-> H2O + NADP+ + Perillyl alcohol
889. H+ + NADPH + O2 + (+)-Limonene <-> H2O + NADP+ + (+)-trans-Carveol
890. (-)-alpha-Terpineol <-> 1,8-Cineole
891. (3R)-6-Hydroxy-3-isopropenyl-heptanoate <-> (3R)-3-Isopropenyl-6-oxoheptanoate
892. ATP + L-N2-(2-Carboxyethyl)arginine <-> Diphosphate + AMP + Deoxyguanidinoproclavaminic acid
893. H+ + NADPH + 3-Phospho-D-glyceroyl phosphate <-> D-Glyceraldehyde 3-phosphate + Phosphate + NADP+
   glyceraldehyde-3-phosphate dehydrogenase (NAD(P)+) (phosphorylating) (EC 1.2.1.59): Bacillus subtilis gapB (O34425); Methanothermus fervidus
   glyceraldehyde-3-phosphate dehydrogenase (phosphorylating) (EC 1.2.1.12): Geobacillus stearothermophilus gap (P00362)
   glyceraldehyde-3-phosphate dehydrogenase (NADP+) (phosphorylating) (EC 1.2.1.13): Spinacia oleracea GAPB (P12860), GAPA (P19866); Sulfolobus solfataricus gap (P39460)
   activators (+): ATP
894. 2 H+ + L-Tryptophan + 2 NADPH + 2 O2 <-> 3 H2O + 2 NADP+ + CO2 + Indole-3-acetaldoxime
   Acting on paired donors with incorporation of molecular oxygen (EC 1.14): Sinapis alba CYP79B1 (O81345)
   tryptophan N-monooxygenase (EC 1.14.14.156): Arabidopsis thaliana
895. L-Tryptophan <-> CO2 + Tryptamine
   aromatic-L-amino-acid decarboxylase (EC 4.1.1.28): Bacillus atrophaeus I0DFJ0; Capsicum annuum TDC1 (C0LIF1)
   cofactors: Pyridoxal phosphate
896. D-Sedoheptulose 7-phosphate + Glyceraldehyde 3-phosphate <-> D-Ribose 5-phosphate + D-Xylulose 5-phosphate
   transketolase (EC 2.2.1.1): Escherichia coli tktA (P27302); Spinacia oleracea O20250
897. beta-D-Fructose 1,6-bisphosphate + H2O <-> beta-D-Fructose 6-phosphate + Phosphate
   fructose-bisphosphatase (EC 3.1.3.11): Spinacia oleracea P14766, P22418; Synechococcus elongatus Synpcc7942_0505 (Q31QY2), fbp (Q59943)
   inhibitors (-): AMP; Fructose 2,6-bisphosphate
   cofactors: Mg2+
898. beta-D-Fructose 1,6-bisphosphate <-> D-Glyceraldehyde 3-phosphate + Glycerone phosphate
   fructose-bisphosphate aldolase (EC 4.1.2.13): Oryctolagus cuniculus ALDOA (P00883); Rattus norvegicus; Saccharomyces cerevisiae
899. GDP-D-mannose <-> GDP-L-galactose
   GDP-mannose 3,5-epimerase (EC 5.1.3.18): Arabidopsis thaliana At5g28840 (Q93VR3); Oryza sativa GME-1 (A3C4S4)
   activators (+): NAD+
   inhibitors (-): GDP-L-fucose
900. GDPmannose <-> GDP-L-galactose
901. Dopamine + 4-Hydroxyphenylacetaldehyde <-> H2O + (S)-Norcoclaurine
902. O2 + 3-Dimethylallyl-4-hydroxyphenylpyruvate <-> CO2 + 3-Dimethylallyl-4-hydroxymandelic acid
903. Rifamycin W <-> Rifamycin Z
904. Rifamycin W <-> Rifamycin W-hemiacetal
905. Neopinone <-> Thebaine
906. ATP + D-Gluconate <-> ADP + 6-Phospho-D-gluconate
   gluconokinase (EC 2.7.1.12): Sus scrofa
   activators (+): Mg2+
   inhibitors (-): Cu2+
907. Gibberellin A12 aldehyde <-> Gibberellin A14 aldehyde
908. ATP + (R)-5-Diphosphomevalonate <-> ADP + Phosphate + CO2 + Isopentenyl diphosphate
   diphosphomevalonate decarboxylase (EC 4.1.1.33): Arachis hypogaea; Hevea brasiliensis HbPMD (A9ZN03); Homo sapiens MVD (P53602); Rattus norvegicus Mvd (Q62967); Saccharomyces cerevisiae MVD1 (P32377)
   activators (+): Mg2+
   cofactors: Mg2+
909. ATP + L-Proline <-> Diphosphate + AMP + L-Prolyl-[pcp]
910. NAD+ + L-Proline <-> NADH + H+ + (S)-1-Pyrroline-5-carboxylate
   pyrroline-5-carboxylate reductase (EC 1.5.1.2): Arabidopsis thaliana PROC1 (P54904); Homo sapiens PYCR2 (Q96C36); Pisum sativum PROC (Q04708); Pseudomonas aeruginosa; Rattus norvegicus Pycr3 (Q5PQJ6), Pycr2 (Q6AY23)
   inhibitors (-): 3,5-Dichloropyridyl-aminomethylenebisphosphonic acid; NADP+
911. L-Proline + NADP+ <-> H+ + NADPH + (S)-1-Pyrroline-5-carboxylate
   pyrroline-5-carboxylate reductase (EC 1.5.1.2): Arabidopsis thaliana PROC1 (P54904); Homo sapiens PYCR2 (Q96C36); Pisum sativum PROC (Q04708); Pseudomonas aeruginosa; Rattus norvegicus
   inhibitors (-): 3,5-Dichloropyridyl-aminomethylenebisphosphonic acid
912. 2 Putrescine <-> NH3 + Homospermidine
913. N(omega)-(L-Arginino)succinate <-> L-Arginine + Fumarate
   argininosuccinate lyase (EC 4.3.2.1): Anas platyrhynchos ASL1 (P24057), ASL2 (P24058); Bos taurus ASL (Q3SZJ0); Chlamydomonas reinhardtii ARG7 (P22675); Homo sapiens ASL (P04424); Rattus norvegicus Asl (P20673); Sus scrofa
   inhibitors (-): Citrulline
914. O2 + 3,5-Dihydroxyphenylacetyl-CoA <-> Coenzyme A + 3,5-Dihydroxyphenylglyoxylate
915. Isoliquiritigenin <-> Liquiritigenin
   chalcone isomerase (EC 5.5.1.6): Medicago sativa CHI1 (P28012)
   enzyme (EC ): Medicago sativa
916. 1-(5-Phospho-D-ribosyl)-5-amino-4-imidazolecarboxylate <-> CO2 + Aminoimidazole ribotide
   5-(carboxyamino)imidazole ribonucleotide mutase (EC 5.4.99.18): Escherichia coli purE (P0AG18)
917. dTDP-4-oxo-6-deoxy-D-allose <-> dTDP-6-deoxy-D-allose
918. O2 + Glycolate <-> Glyoxylate + H2O2
   (S)-2-hydroxy-acid oxidase (EC 1.1.3.15): Brassica rapa subsp. chinensis; Homo sapiens; Oryza sativa; Zea mays
   cofactors: FAD; Riboflavin-5-phosphate
919. ATP + beta-Alanine + (R)-Pantoate <-> Diphosphate + AMP + (R)-Pantothenate
   pantoate---beta-alanine ligase (EC 6.3.2.1): Escherichia coli panC (P31663); Mycobacterium tuberculosis panC (P9WIL5)
   inhibitors (-): alpha,beta-Methylene ATP
   cofactors: K+; Mg2+
920. 1-(5'-Phosphoribosyl)-5-amino-4-(N-succinocarboxamide)-imidazole <-> 1-(5'-Phosphoribosyl)-5-amino-4-imidazolecarboxamide + Fumarate
   adenylosuccinate lyase (EC 4.3.2.2): Bacillus subtilis purB (P12047); Homo sapiens ADSL (P30566)
   inhibitors (-): Adenosine phosphonobutyrate diphosphate
921. 4-Coumarate <-> CO2 + 4-Hydroxystyrene
   carboxy-lyases (EC 4.1.1): Lactobacillus plantarum padA (F9ULL2)
922. ATP + Coenzyme A + 4-Coumarate <-> Diphosphate + AMP + 4-Coumaroyl-CoA
   4-coumarate---CoA ligase (EC 6.2.1.12): Arabidopsis thaliana 4CL1 (Q42524), 4CL4 (Q9LU36), 4CL2 (Q9S725), 4CL3 (Q9S777); Petroselinum crispum
923. O2 + L-Tyrosyl-[pcp] <-> H2O + beta-Hydroxy-L-tyrosyl-[pcp]
924. H+ + NADPH + O2 + N-Hydroxy-L-tyrosine <-> H2O + NADP+ + N,N-Dihydroxy-L-tyrosine
925. trans-Cinnamate <-> Cocaine
926. H+ + NADPH + O2 + trans-Cinnamate <-> H2O + NADP+ + 2-Hydroxycinnamate
   trans-cinnamate 4-monooxygenase (EC 1.14.14.91): Helianthus tuberosus
927. ATP + Coenzyme A + trans-Cinnamate <-> Diphosphate + AMP + Cinnamoyl-CoA
   4-coumarate---CoA ligase (EC 6.2.1.12): Arabidopsis thaliana 4CL1 (Q42524), 4CL2 (Q9S725), 4CL3 (Q9S777)
928. H+ + NADPH + O2 + trans-Cinnamate <-> H2O + NADP+ + 4-Coumarate
   trans-cinnamate 4-monooxygenase (EC 1.14.14.91): Arabidopsis thaliana CYP73A5 (P92994); Helianthus tuberosus CYP73A1 (Q04468); Sorghum bicolor CPR (C5YJG8)
   inhibitors (-): 1-Hydroxy-2-naphthaldehyde; 1-Hydroxy-2-naphthoate; 1-Methyl-2-naphthoic acid; 1-Naphthalenesulfonic acid; 1-Naphthoic acid; 1-Naphthol-4-sulfonic acid; 2-Acetylnaphthalene; 2-Hydroxy-1-naphthoic acid; 2-Naphthaldehyde; 2-Naphthalenesulfonic acid; 2-Naphthalenethiol; 2-Naphthoic acid; 2-Naphthylamine; 2-Quinolinecarboxylic acid; 3-Hydroxy-2-naphthoic acid; 5-Isoquinolinesulfonic acid; Indole-2-carboxylic acid; Indole-3-acetate; Indole-3-carboxylic acid; Methyl 2-naphthoate; beta-Naphthol
929. H+ + NADPH + O2 + trans-Cinnamate <-> H2O + NADP+ + 2-Coumarate
930. NADP+ + Chlorophyllide a <-> H+ + NADPH + Protochlorophyllide
   protochlorophyllide reductase (EC 1.3.1.33): Thermosynechococcus elongatus
931. H2O + 1,4-Dihydroxy-2-naphthoyl-CoA <-> Coenzyme A + 1,4-Dihydroxy-2-naphthoate
932. Gibberellin A20 <-> Gibberellin A5
933. 2,3-Dehydro-gibberellin A9 <-> Gibberellin A7
934. FAD + Butanoyl-CoA <-> Crotonoyl-CoA + FADH2
   butyryl-CoA dehydrogenase (EC 1.3.8.1): Homo sapiens ACADS (P16219); Rattus norvegicus Acads (P15651)
   medium-chain-acyl-CoA dehydrogenase (EC 1.3.8.7): Homo sapiens ACADM (P11310); Rattus norvegicus Acadm (P08503)
   isovaleryl-CoA dehydrogenase (EC 1.3.8.4): Homo sapiens IVD (P26440)
   activators (+): Electron-transferring flavoprotein; Phenazine methosulfate
935. NAD+ + Butanoyl-CoA <-> NADH + H+ + Crotonoyl-CoA
   enoyl-[acyl-carrier-protein] reductase (NADH) (EC 1.3.1.9): Arabidopsis thaliana MOD1 (Q9SLA8); Escherichia coli fabI (P0AEK4); Plasmodium falciparum fabI (Q965D5), FabI (Q9BH77); Pseudomonas aeruginosa fabI (Q9ZFE4); Spinacia oleracea; Staphylococcus aureus fabI (Q2FZQ3); Streptococcus pneumoniae fabK (Q9FBC5)
   trans-2-enoyl-CoA reductase (NAD+) (EC 1.3.1.44): Euglena gracilis TER (Q5EU90); Vibrio cholerae fabV (Q9KRA3)
   inhibitors (-): (4R)-4-Benzyl-2-(thiophen-3-yl)-4,5-dihydro-1,3-oxazole; (4S)-4-Benzyl-2-(thiophen-3-yl)-4,5-dihydro-1,3-oxazole; 1-Benzyl-4-(4-methoxyphenyl)-1H-imidazole; 1-Benzyl-4-[4-(trifluoromethyl)phenyl]-1H-imidazole; 1-Methyl-4-(thiophen-3-yl)-1H-imidazole; 1-[(2-Methylphenyl)methyl]-4-(thiophen-3-yl)-1H-imidazole; 1-[(3-Methylphenyl)methyl]-4-(thiophen-3-yl)-1H-imidazole; 1-[(3-Nitrophenyl)methyl]-4-(thiophen-3-yl)-1H-imidazole; 1-[(4-Methoxyphenyl)methyl]-4-(thiophen-3-yl)-1H-imidazole; 1-[(4-Methylphenyl)methyl]-4-(thiophen-2-yl)-1H-imidazole; 1-[(4-Methylphenyl)methyl]-4-(thiophen-3-yl)-1H-imidazole; 1-[([1,1'-Biphenyl]-4-yl)methyl]-4-(thiophen-3-yl)-1H-imidazole; 3-[(4-Methylphenyl)methyl]-5-(thiophen-3-yl)-1,2,4-oxadiazole; 4-(2,3-Dichlorophenyl)-1-[(4-Methylphenyl)methyl]-1H-imidazole; 4-(4-Methoxyphenyl)-1-[(4-methylphenyl)methyl]-1H-imidazole; 4-(4-Methoxyphenyl)-1-{[4-(trifluoromethyl)phenyl]methyl}-1H-imidazole; 4-[(4-Methylphenyl)methyl]-2-(thiophen-3-yl)-1,3-oxazole; 4-{[4-(Thiophen-3-yl)-1H-imidazol-1-yl]methyl}aniline; 4-{[4-(Thiophen-3-yl)-1H-imidazol-1-yl]methyl}benzoic acid; 5-(4-Methoxyphenyl)-2-[(3-methylphenyl)methyl]-1H-imidazole; 5-[(4-Methylphenyl)methyl]-3-(thiophen-3-yl)-1,2,4-oxadiazole; 6-Methyl-2-(propylsulfonyl)thieno[3,2-d][1,2,3]diazaborinin-1(2H)-ol; Cyperine; Phenylimidazole derivative; Triclosan
936. 10-Carboxy-13-deoxycarminomycin <-> CO2 + 13-Deoxycarminomycin
937. Tetracenomycin D3 <-> Tetracenomycin B3
938. dTDP-6-deoxy-D-allose + 5-O-beta-D-Mycaminosyltylonolide <-> dTDP + Demethyllactenocin
939. ATP + Riboflavin-5-phosphate <-> Diphosphate + FAD
   FAD synthetase (EC 2.7.7.2): Homo sapiens FLAD1 (Q8NFF5); Methanocaldococcus jannaschii; Rattus norvegicus
   cofactors: Mg2+
940. 2 6,7-Dimethyl-8-(1-D-ribityl)lumazine <-> Riboflavin + 4-(1-D-Ribitylamino)-5-amino-2,6-dihydroxypyrimidine
   riboflavin synthase (EC 2.5.1.9): Bacillus subtilis ribH (P11998); Escherichia coli ribC (P0AFU8)
   inhibitors (-): Pyrimido(5,4-g)pteridine
941. 10-Deoxygeniposidic acid <-> Geniposidic acid
942. O2 + 2 Columbamine <-> 2 H2O + 2 Berberine
943. Dopamine + 3,4-Dihydroxyphenylacetaldehyde <-> H2O + (S)-Norlaudanosoline
944. H2O + O2 + Dopamine <-> NH3 + H2O2 + 3,4-Dihydroxyphenylacetaldehyde
945. 2 NAD+ + H2O + L-Histidinal <-> 2 NADH + H+ + L-Histidine
946. D-Ribulose 5-phosphate <-> Formate + 3,4-Dihydroxy-2-butanone 4-phosphate
   3,4-dihydroxy-2-butanone-4-phosphate synthase (EC 4.1.99.12): Candida albicans RIB3 (Q5A3V6); Methanocaldococcus jannaschii ribB (Q60364)
947. D-Ribulose 5-phosphate <-> D-Xylulose 5-phosphate
   ribulose-phosphate 3-epimerase (EC 5.1.3.1): Escherichia coli alsE (P32719); Oryza sativa Os09g0505700 (Q9SE42); Solanum tuberosum Q43843; Spinacia oleracea RPE (Q43157); Streptococcus pyogenes rpe (Q9A1H8)
   cofactors: Co2+; Mn2+; Zn2+
948. ATP + Glucose <-> ADP + Glucose 6-phosphate
   hexokinase (EC 2.7.1.1): Ascaris suum Q6SYC5; Aspergillus niger hxk (O93964); Bos taurus HK1 (P27595); Canis familiaris; Entamoeba histolytica HXK1 (Q27647); Homo sapiens HK1 (P19367); Leishmania mexicana HK (Q4VT68); Mus musculus Hk2 (O08528), Hk1 (P17710); Oncorhynchus mykiss; Oryctolagus cuniculus; Plasmodium falciparum HK (Q02155); Rattus norvegicus Gck (P17712), Hk2 (P27881); Saccharomyces cerevisiae HXK1 (P04806), HXK2 (P04807); Schistosoma mansoni Q26609; Toxoplasma gondii HXK (Q969A8); Triticum aestivum Q52QT9; Ustilago maydis
   glucokinase (EC 2.7.1.2): Bufo marinus; Escherichia coli glk (P0A6V8); Geobacillus stearothermophilus; Rattus norvegicus Gck (P17712), Gckr (Q07071); Saccharomyces cerevisiae GLK1 (P17709); Streptococcus mutans; Sus scrofa
   glucokinase (EC 2.7.1.1 2.7.1.2): Rattus norvegicus
   N-acetylglucosamine kinase (EC 2.7.1.59): Escherichia coli nagK (P75959)
   activators (+): Phosphate
   inhibitors (-): 1,5-Anhydro-D-glucitol 6-phosphate; 1,5-Anhydroglucitol 6-phosphate; 2-Phospho-D-glycerate; AMP; Citrate; Cu2+; D-Erythrose 4-phosphate; D-Glyceraldehyde 3-phosphate; D-Mannose; D-Ribose 5-phosphate; D-Ribulose 5-phosphate; D-Xylose; D-Xylulose 5-phosphate; Diphosphate; Fructose; Fructose 6-phosphate; Glucose 1,6-diphosphate; Glycerate 3-phosphate; Glycerone phosphate; Hycanthone; Mannose 6-phosphate; N-((N-Glycylglycyl)glycyl)-2-amino-2-deoxy-D-glucose; N-(6-Aminohexanoyl)-2-amino-2-deoxy-D-glucose; N-(Glycylglycyl)-2-amino-2-deoxy-D-glucose; N-Acetylglucosamine; S-Nitrosoglutathione; alpha-D-Mannoheptulopyranose
   cofactors: Mg2+
949. H2O + Penicillin <-> Penicilloic acid
950. H2O + Penicillin <-> Carboxylate + 6-Aminopenicillanate
951. L-Arginine + 1-Amino-1-deoxy-scyllo-inositol 4-phosphate <-> L-Ornithine + 1-Guanidino-1-deoxy-scyllo-inositol 4-phosphate
952. 5-Aminopentanal <-> Piperideine
953. Gibberellin A7 <-> Gibberellin A3
954. Taxa-4(20),11(12)-dien-5alpha,13alpha-diol <-> 10-Deacetyl-2-debenzoylbaccatin III
955. 4,21-Dehydrocorynantheine aldehyde <-> 4,21-Dehydrogeissoschizine
956. L-2-Amino-6-oxoheptanedioate <-> H2O + 2,3,4,5-Tetrahydrodipicolinate
957. H+ + NADPH + 5-Hydroxyferuloyl-CoA <-> NADP+ + Coenzyme A + 5-Hydroxyconiferaldehyde
   cinnamoyl-CoA reductase (EC 1.2.1.44): Arabidopsis thaliana
958. 4-Hydroxy-3-methoxyphenyl-beta-hydroxypropionyl-CoA <-> Acetyl-CoA + 4-Hydroxy-3-methoxy-benzaldehyde
959. Aklaviketone <-> Aklavinone
960. H+ + NADPH + 5-Hydroxyconiferaldehyde <-> NADP+ + 5-Hydroxyconiferyl alcohol
   cinnamyl-alcohol dehydrogenase (EC 1.1.1.195): Arabidopsis thaliana CAD5 (O49482)
   cofactors: Zn2+
961. H+ + NADPH + O2 + 13(1)-Hydroxy-magnesium-protoporphyrin IX 13-monomethyl ester <-> 2 H2O + NADP+ + 13(1)-Oxo-magnesium-protoporphyrin IX 13-monomethyl ester
962. H+ + NADPH + 2'-Hydroxyformononetin <-> NADP+ + Vestitone
963. Isochorismate <-> Pyruvate + Salicylate
   Other carbon-carbon lyases (EC 4.1.99): Pseudomonas aeruginosa pchB (Q51507)
964. ent-Copalyl diphosphate <-> Diphosphate + ent-Kaurene
965. Copalyl diphosphate <-> Diphosphate + Levopimaradiene
966. Copalyl diphosphate <-> Diphosphate + Neoabietadiene
967. Copalyl diphosphate <-> Diphosphate + Palustradiene
968. Copalyl diphosphate <-> Diphosphate + (-)-Abietadiene
969. Copalyl diphosphate <-> Diphosphate + Pimaradiene
970. 3',4'-Anhydrovinblastine <-> Vinblastine
971. Taxa-4(20),11(12)-dien-5alpha-acetoxy-10beta-ol <-> 10-Deacetyl-2-debenzoylbaccatin III
972. H2O + cis-beta-D-Glucosyl-2-hydroxycinnamate <-> D-Glucose + cis-2-Hydroxy cinnamate
973. H2O + alpha,alpha-Trehalose <-> 2 D-Glucose
   alpha,alpha-trehalase (EC 3.2.1.28): Metacordyceps brittlebankisoides Q6UDD8; Metarhizium anisopliae Q6UDD9, Q6UDE0, ntl1 (Q9HDE9); Metarhizium flavoviride
   alpha-glucosidase (EC 3.2.1.20): Bacillus sp.; Thermus thermophilus TT_C0107 (Q72LF2)
   activators (+): Ca2+
974. Phosphate + alpha,alpha-Trehalose <-> D-Glucose + beta-D-Glucose 1-phosphate
975. UDP-kanosamine <-> Kanosamine
976. NADP+ + 4-Coumaryl alcohol <-> H+ + NADPH + 4-Hydroxycinnamyl aldehyde
   cinnamyl-alcohol dehydrogenase (EC 1.1.1.195): Arabidopsis thaliana CAD4 (P48523), CAD8 (Q02972), CAD2 (Q9SJ25)
   cofactors: Zn2+
977. 4-Coumaryl alcohol <-> Caffeyl alcohol
978. ATP + D-Fructose <-> ADP + D-Fructose 6-phosphate
   hexokinase (EC 2.7.1.1): Ascaris suum Q6SYC5; Asterias amurensis; Bacteroides fragilis Q64YW5; Botrytis cinerea hxk (A1Z0M7); Drosophila melanogaster; Homo sapiens HK1 (P19367), GCK (P35557); Nicotiana tabacum HXK2 (Q6Q8A5); Oryctolagus cuniculus; Rattus norvegicus Hk1 (P05708), Hk2 (P27881), Hk3 (P27926); Saccharomyces cerevisiae HXK2 (P04807); Schizosaccharomyces pombe hxk2 (P50521), hxk1 (Q09756); Solanum chacoense; Solanum tuberosum HXK1 (O64390); Sulfolobus tokodaii ST2354 (Q96Y14); Sus scrofa; Thermoproteus tenax hxk (Q7ZAH1); Trypanosoma brucei; Trypanosoma cruzi
   fructokinase (EC 2.7.1.4): Acer pseudoplatanus; Escherichia coli mak (P23917); Lactococcus lactis subsp. lactis Q09124, scrK (Q9CFI9); Oryza sativa FRK1 (A2WXV8), FRK2 (A2YQL4); Rattus norvegicus; Saccharum officinarum; Zea mays
   glucokinase (EC 2.7.1.2): Aeropyrum pernix glk (Q9YA47); Homo sapiens GCK (P35557); Lysinibacillus sphaericus glck (A0SZU9); Pisum sativum; Salmo salar
   ribokinase (EC 2.7.1.15): Homo sapiens RBKS (Q9H477)
   activators (+): 5-({3-isopropoxy-5-[2-(3-thienyl)ethoxy]benzoyl}amino)-1,3,4-thiadiazole-2-carboxylic acid; 6-[(3isobutoxy-5-isopropoxybenzoyl)amino]nicotinic acid; D-Glucose
   inhibitors (-): 2-Deoxyglucose; D-Mannose; Glucosamine
   cofactors: Mg2+; Phosphate
979. H2O + ADP alpha-D-glucoside <-> AMP + D-Glucose 1-phosphate
   ADP-ribose diphosphatase (EC 3.6.1.13): Thermus thermophilus TTHA0528 (Q5SKW5)
   ADP-sugar diphosphatase (EC 3.6.1.21): Arabidopsis thaliana NUDT14 (Q9SZ63)
   cofactors: Mg2+
980. H2O + ADP alpha-D-glucoside <-> AMP + alpha-D-Glucose 1-phosphate
   nucleoside-triphosphate diphosphatase (EC 3.6.1.9): Hordeum vulgare sagppase (Q9AVV7)
981. Phosphate + Starch <-> alpha-D-Glucose 1-phosphate + Amylose
982. Starch <-> Maltose + Maltodextrin
983. Phosphate + Starch <-> D-Glucose 1-phosphate + Amylose
   phosphorylase (EC 2.4.1.1): Corynebacterium callunae Q8KQ56
   inhibitors (-): D-Glucono-1,5-lactone
984. H2O + O2 + Abscisic aldehyde <-> H2O2 + Abscisate
   abscisic-aldehyde oxidase (EC 1.2.3.14): Arabidopsis thaliana AAO3 (Q7G9P4)
985. H2O + 6-Phospho-D-glucono-1,5-lactone <-> 6-Phospho-D-gluconate
   6-phosphogluconolactonase (EC 3.1.1.31): Bos taurus PGLS (Q2TBQ8)
986. Diphosphate + XMP <-> 5-Phospho-alpha-D-ribose 1-diphosphate + Xanthine
   hypoxanthine phosphoribosyltransferase (EC 2.4.2.8): Homo sapiens
   xanthine phosphoribosyltransferase (EC 2.4.2.22): Enterococcus faecalis xpt (Q831Y0); Escherichia coli gpt (P0A9M5)
   inhibitors (-): 2,4-Dihydroxypteridine; 2,4-Dihydroxypyrido[3,2-d]pyrimidine; 2,6-Dithioxanthine; 2-Hydroxy-6-methylthiopurine; 2-Thioxanthine; 3-Methylxanthine; 4,6-Dihydroxypyrazolo[3,4-d]pyrimidine; 4-Mercapto-6-hydroxypyrazolo[3,4-d]pyrimidine; 5,7-Dihydroxy(1,2,5)thiadiazolo[3,4-d]pyrimidine; 5,7-Dihydroxy-v-triazolo[4,5-d]pyrimidine; 5,7-Dihydroxypyrazolo[4,3-d]pyrimidine; 6-Thioxanthine; 8-Mercaptoxanthine; Orotate
   cofactors: Mg2+
987. H2O + XMP <-> Phosphate + Xanthosine
   5'-nucleotidase (EC 3.1.3.5): Homo sapiens; Rattus norvegicus
988. H2O + 4 Porphobilinogen <-> 4 NH3 + Hydroxymethylbilane
   hydroxymethylbilane synthase (EC 2.5.1.61): Escherichia coli hemC (P06983); Homo sapiens HMBS (P08397); Rattus norvegicus
989. AminoDHQ <-> H2O + AminoDHS
990. 3-Dehydroquinate <-> H2O + 3-Dehydroshikimate
   3-dehydroquinate dehydratase (EC 4.2.1.10): Aspergillus nidulans aromA (P07547); Escherichia coli aroD (P05194); Neurospora crassa aro-1 (Q8X071); Salmonella typhi aroD (P24670); Streptomyces coelicolor aroQ (P15474)
   inhibitors (-): Acetate; Cl-; D-Tartrate; Succinate
991. NAD+ + H2O + Geranial <-> NADH + H+ + (2E)-3,7-Dimethylocta-2,6-dienoic acid
   aldehyde dehydrogenase (NAD+) (EC 1.2.1.3): Homo sapiens ALDH2 (P05091)
992. NAD+ + (-)-trans-Isopiperitenol <-> NADH + H+ + (-)-Isopiperitenone
993. NADP+ + (-)-trans-Carveol <-> H+ + NADPH + (-)-Carvone
   With NAD(+) or NADP(+) as acceptor (EC 1.1.1): Arabidopsis thaliana At2g29150 (Q9ZW03), SAG13 (Q9ZW18); Cochlearia officinalis TR (A7DY56)
994. NAD+ + (+)-trans-Carveol <-> NADH + H+ + (+)-(S)-Carvone
995. ATP + Coenzyme A + (3R)-3-Isopropenyl-6-oxoheptanoate <-> ADP + Phosphate + H2O + (3R)-3-Isopropenyl-6-oxoheptanoyl-CoA
996. ATP + Coenzyme A + (3R)-3-Isopropenyl-6-oxoheptanoate <-> H2O + Diphosphate + AMP + (3R)-3-Isopropenyl-6-oxoheptanoyl-CoA
997. Rifamycin Z <-> Demethyl-desacetyl-rifamycin S
998. Rifamycin W-hemiacetal <-> Demethyl-desacetyl-rifamycin S
999. Thebaine <-> Oripavine
1000. NAD+ + 6-Phospho-D-gluconate <-> NADH + H+ + CO2 + D-Ribulose 5-phosphate
   phosphogluconate dehydrogenase (decarboxylating) (EC 1.1.1.44): Geobacillus stearothermophilus; Lactococcus lactis subsp. cremoris gnd (P96789); Moorella thermoacetica; Synechocystis sp.; Thermotoga maritima
1001. NADP+ + 6-Phospho-D-gluconate <-> H+ + NADPH + CO2 + D-Ribulose 5-phosphate
   phosphogluconate dehydrogenase (decarboxylating) (EC 1.1.1.44): Arthrospira platensis; Corynebacterium glutamicum A4QE39, Cgl1452 (Q8NQI2); Dicentrarchus labrax; Enterococcus faecalis gnd (Q836Q9); Escherichia coli; Geobacillus stearothermophilus; Gryllus firmus; Haemophilus influenzae gnd (P43774); Homo sapiens PGD (P52209); Klebsiella pneumoniae; Lactococcus lactis subsp. cremoris gnd (P96789); Moorella thermoacetica; Ovis aries PGD (P00349); Petroselinum crispum; Rattus norvegicus Q7TP11; Saccharomyces cerevisiae GND1 (P38720); Spinacia oleracea pgdP (Q94KU2); Synechocystis sp.; Thermotoga maritima; Trypanosoma brucei
   activators (+): Fructose 1,6-bisphosphate
   inhibitors (-): 3-Keto-2-deoxy-6-phospho-D-gluconate; ADP; AMP; ATP; Adenosine 2'-phosphate; Amikacin sulfate; Ampicillin; Cefepime; Cefotaxime; Ceftazidime; Chloramphenicol; Ciprofloxacin; D-Fructose 1,6-bisphosphate; D-Glyceraldehyde 3-phosphate; Fructose 1,6-bisphosphate; Gentamicin sulfate; Isepamicin sulfate; Levofloxacin; Netilmicin sulfate; Ofloxacin; Penicillin G; Teicoplanin
1002. Gibberellin A14 aldehyde <-> Gibberellin A14
1003. FAD + L-Prolyl-[pcp] <-> FADH2 + 2-Pyrroline-2-carboxyl-[pcp]
1004. Homospermidine <-> Trachelanthamidine
1005. H2O + L-Arginine <-> NH3 + L-Citrulline
   arginine deiminase (EC 3.5.3.6): Mycoplasma arginini arcA (P23793); Mycoplasma arthritidis arcA (Q9RND4); Mycoplasma hominis arcA (P41141); Pseudomonas aeruginosa arcA (P13981); Trichomonas vaginalis
   protein-arginine deiminase (EC 3.5.3.15): Porphyromonas gingivalis PG_1424 (Q9RQJ2)
   inhibitors (-): 1,1,2,2-Tetramethylguanidine; 1,1-Dimethylguanidine; 1,2-Dimethylguanidine; Agmatine; Aminoguanidine; Arcaine; Ethylguanidine; Formylguanidine; Guanidine; Homoarginine; L-alpha-Aminobutyrate; Lysine; Methylguanidine; Nitroguanidine; O-Methyl-isourea; Zn2+
   cofactors: FAD; Riboflavin-5-phosphate
1006. H2O + L-Arginine <-> L-Ornithine + Urea
   arginase (EC 3.5.3.1): Bacillus brevis rocF (Q7M0Z3); Bacillus caldovelox rocF (P53608); Bos taurus ARG1 (Q2KJ64), ARG2 (Q58DL1); Cavia porcellus; Clarias batrachus; Gallus gallus; Genypterus maculatus; Glycine max; Helicobacter pylori HP_1399 (O25949); Homo sapiens ARG1 (P05089), ARG2 (P78540); Macaca fascicularis; Meriones shawi; Mus musculus Arg1 (Q61176); Neurospora crassa aga-1 (P33280); Oryza sativa; Plasmodium falciparum ARG (Q8WPZ7); Rana hexadactyla; Rattus norvegicus Arg2 (O08701), Arg1 (P07824); Saccharomyces cerevisiae CAR1 (P00812); Squalus acanthias; Sus scrofa ARG1 (Q95JC8); Xenopus laevis arg1 (P30759)
   guanidinobutyrase (EC 3.5.3.7): Tinca tinca
   activators (+): Co2+; Mn2+; Ni2+; TGF-beta
   inhibitors (-): (2S)-2-Amino-5-(4,5-dihydro-1H-imidazol-2-ylamino)pentanoic acid; Acetyl hydroxamate; Adenine; Adenosine; Borate; Cytidine; Cytosine; D-Arginine; Diethyl pyrocarbonate; Ethylenediaminetetraacetic acid; Guanidium chloride; Isoleucine; L-Citrulline; L-Isoleucine; L-Leucine; L-Lysine; L-Norvaline; L-Ornithine; L-Proline; L-Valine; Leucine; Lysine; N(omega)-Allyl-L-arginine; N(omega)-Hydroxy-L-arginine; N(omega)-Methoxy-L-arginine; N(omega)-amino-L-Arginine; N(omega)-methyl-L-Arginine; N-(omega)-Hydroxyarginine; N2-Bromoacetyl-L-ornithine; NH4+; Phosphate; Urate; Valine; delta-Guanidinovaleric acid; trans-Cyclohexyl-L-arginine
   cofactors: Mn2+
1007. H2O + (R)-Pantothenate <-> beta-Alanine + (R)-Pantoate
1008. beta-Hydroxy-L-tyrosyl-[pcp] <-> 3-Dimethylallyl-beta-hydroxy-L-tyrosyl-[pcp]
1009. beta-Hydroxy-L-tyrosyl-[pcp] <-> beta-Keto-L-tyrosyl-[pcp]
1010. N,N-Dihydroxy-L-tyrosine <-> H2O + CO2 + (Z)-4-Hydroxyphenylacetaldehyde-oxime
1011. H2O + Cocaine <-> Benzoate + Ecgonine methyl ester
   cocaine esterase (EC 3.1.1.84): Homo sapiens CES2 (O00748)
1012. ATP + Protochlorophyllide <-> ADP + Phosphate + Chlorophyllide a
1013. 13-Deoxycarminomycin <-> 13-Dihydrocarminomycin
1014. 13-Deoxycarminomycin <-> 13-Deoxydaunorubicin
1015. Tetracenomycin B3 <-> Tetracenomycin B2
1016. Tetracenomycin B3 <-> Tetracenomycin E
1017. ATP + Riboflavin <-> ADP + Riboflavin-5-phosphate
   riboflavin kinase (EC 2.7.1.26): Arabidopsis thaliana FHY (Q84MD8)
   cofactors: Mg2+
1018. Geniposidic acid <-> Asperuloside
1019. L-Histidine <-> CO2 + Histamine
   histidine decarboxylase (EC 4.1.1.22): Clostridium perfringens hdc (Q0TU55); Homo sapiens HDC (P19113); Lactobacillus buchneri P04193; Lactobacillus sp. hdcA (P00862); Lactobacillus sp. (strain 30a); Morganella morganii hdc (P05034); Mus musculus Hdc (P23738); Oenococcus oeni hdcA (O66000), hdcB (O66001); Rattus norvegicus Hdc (P16453)
   inhibitors (-): 1,4-Dithiothreitol; 2-Hydrazino-3-(4-imidazolyl)-propionic acid; 2-Mercaptoethanol; 3-Mercaptopropionate; Carnosine; Dithioerythritol; L-Histidine ethylester; L-Histidine methylester; N(pai)-Methyl-L-histidine; N-Acetyl-L-cysteine; S-alpha-Fluoromethylhistidine; Thioglycerol; Thioglycolate; Thiolactate; Thiomalate; alpha-Methylhistidine; beta-(2-Pyridyl)-alanine
   cofactors: Pyridoxal phosphate; Pyruvate
1020. H2O + 1-Guanidino-1-deoxy-scyllo-inositol 4-phosphate <-> Phosphate + 1-Guanidino-1-deoxy-scyllo-inositol
1021. 4,21-Dehydrogeissoschizine <-> Stemmadenine
1022. 4,21-Dehydrogeissoschizine <-> 19-epi-Cathenamine
1023. 4,21-Dehydrogeissoschizine <-> Cathenamine
1024. NADP+ + 2,3,4,5-Tetrahydrodipicolinate <-> H+ + NADPH + L-2,3-Dihydrodipicolinate
   4-hydroxy-tetrahydrodipicolinate reductase (EC 1.17.1.8): Escherichia coli dapB (P04036); Mycobacterium tuberculosis dapB (P9WP23)
   inhibitors (-): Pyridine 2,6-dicarboxylate
1025. NAD+ + 2,3,4,5-Tetrahydrodipicolinate <-> NADH + H+ + L-2,3-Dihydrodipicolinate
   4-hydroxy-tetrahydrodipicolinate reductase (EC 1.17.1.8): Escherichia coli dapB (P04036); Mycobacterium tuberculosis dapB (P9WP23)
   inhibitors (-): Dipicolinic acid
1026. Aklavinone <-> epsilon-Rhodomycinone
1027. H+ + NADPH + O2 + 13(1)-Oxo-magnesium-protoporphyrin IX 13-monomethyl ester <-> 2 H2O + NADP+ + Divinylprotochlorophyllide
1028. H+ + NADPH + O2 + ent-Kaurene <-> H2O + NADP+ + Kaur-16-en-18-ol
   ent-kaurene monooxygenase (EC 1.14.14.86): Arabidopsis thaliana KO (Q93ZB2)
1029. Levopimaradiene <-> Levopimarinol
1030. Neoabietadiene <-> Neoabietinol
1031. Vinblastine <-> Vincristine
1032. cis-2-Hydroxy cinnamate <-> H2O + Coumarin
1033. ATP + Kanosamine <-> ADP + Kanosamine 6-phosphate
   kanosamine kinase (EC 2.7.1.179): Amycolatopsis mediterranei rifN (G0FS68)
1034. NADP+ + Coenzyme A + 4-Hydroxycinnamyl aldehyde <-> H+ + NADPH + 4-Coumaroyl-CoA
   cinnamoyl-CoA reductase (EC 1.2.1.44): Arabidopsis thaliana CCR1 (Q9S9N9)
1035. 4-Hydroxycinnamyl aldehyde <-> Caffeic aldehyde
1036. H+ + NADPH + O2 + Abscisate <-> H2O + NADP+ + 8'-Hydroxyabscisate
   (+)-abscisic acid 8'-hydroxylase (EC 1.14.14.137): Arabidopsis thaliana CYP707A3 (Q9FH76)
1037. Phosphate + Xanthosine <-> D-Ribose 1-phosphate + Xanthine
1038. Phosphate + Xanthosine <-> alpha-D-Ribose 1-phosphate + Xanthine
1039. Hydroxymethylbilane <-> H2O + Uroporphyrinogen III
   uroporphyrinogen-III synthase (EC 4.2.1.75): Escherichia coli hemD (P09126)
1040. Hydroxymethylbilane <-> H2O + Uroporphyrinogen I
1041. AminoDHS <-> H2O + AHBA
1042. Demethyl-desacetyl-rifamycin S <-> Demethyl-desacetyl-rifamycin SV
1043. 2-Pyrroline-2-carboxyl-[pcp] <-> Pyrrole-2-carboxyl-[pcp]
1044. Trachelanthamidine <-> Retronecine
1045. NADP+ + (R)-Pantoate <-> H+ + NADPH + 2-Dehydropantoate
   2-dehydropantoate 2-reductase (EC 1.1.1.169): Escherichia coli panE (P0A9J4)
   ketol-acid reductoisomerase (EC 1.1.1.86): Escherichia coli ilvC (P05793)
   activators (+): 2,2,2-Trifluoroethylamine; 2-Aminopropane; 2-Fluoroethylamine; Acetate; Butylamine; Ethanolamine; Ethylamine; Formate; Methylamine; NH3; Propargylamine; Propylamine; beta-Aminopropionitrile
   cofactors: Mg2+
1046. 3-Dimethylallyl-beta-hydroxy-L-tyrosyl-[pcp] <-> 3-Dimethylallyl-4-hydroxybenzaldehyde
1047. beta-Keto-L-tyrosyl-[pcp] <-> 2-Hydroxy-beta-keto-L-tyrosyl-[pcp]
1048. H+ + NADPH + O2 + (Z)-4-Hydroxyphenylacetaldehyde-oxime <-> 2 H2O + NADP+ + (S)-4-Hydroxymandelonitrile
1049. 13-Dihydrocarminomycin <-> Carminomycin
1050. 13-Deoxydaunorubicin <-> 13-Dihydrodaunorubicin
1051. Tetracenomycin E <-> Tetracenomycin A2
1052. Stemmadenine <-> Tabersonine
1053. Stemmadenine <-> Catharanthine
1054. H+ + NADPH + O2 + Kaur-16-en-18-ol <-> 2 H2O + NADP+ + Kaur-16-en-18-al
   ent-kaurene monooxygenase (EC 1.14.14.86): Arabidopsis thaliana KO (Q93ZB2)
1055. Levopimarinol <-> Levopimarinal
1056. Neoabietinol <-> Neoabietal
1057. Kanosamine 6-phosphate <-> Aminofructose 6-phosphate
1058. H+ + NADPH + Caffeic aldehyde <-> NADP+ + Caffeyl alcohol
   cinnamyl-alcohol dehydrogenase (EC 1.1.1.195): Arabidopsis thaliana CAD5 (O49482), CAD8 (Q02972)
   cofactors: Zn2+
1059. NADP+ + Coenzyme A + Caffeic aldehyde <-> H+ + NADPH + Caffeoyl-CoA
   cinnamoyl-CoA reductase (EC 1.2.1.44): Arabidopsis thaliana CCR1 (Q9S9N9), CCR2 (Q9SAH9)
1060. Uroporphyrinogen III <-> 4 CO2 + Coproporphyrinogen III
1061. Uroporphyrinogen I <-> 4 CO2 + Coproporphyrinogen I
1062. Demethyl-desacetyl-rifamycin SV <-> 27-O-Demethyl-rifamycin SV
1063. 3-Dimethylallyl-4-hydroxybenzaldehyde <-> 3-Dimethylallyl-4-hydroxybenzoate
1064. 2-Hydroxy-beta-keto-L-tyrosyl-[pcp] <-> 3-Amino-4,7-dihydroxycoumarin
1065. (S)-4-Hydroxymandelonitrile <-> 4-Hydroxybenzaldehyde + Cyanide
1066. Carminomycin <-> Daunorubicin
1067. 13-Dihydrodaunorubicin <-> Daunorubicin
1068. Tetracenomycin A2 <-> Tetracenomycin C
1069. Tetracenomycin A2 <-> Tetracenomycin X
1070. Tabersonine <-> 19-Hydroxytabersonine
1071. Tabersonine <-> Lochnerinine
1072. Tabersonine <-> Minovincinine
1073. H+ + NADPH + O2 + Tabersonine <-> H2O + NADP+ + 16-Hydroxytabersonine
   tabersonine 16-hydroxylase (EC 1.14.14.103): Catharanthus roseus CYP71D12 (P98183), CYP71D351 (U5HKE8)
   inhibitors (-): 1-Phenylimidazole; Clotrimazole; Cytochrome c; Miconazole; Piperonylbutoxide; Tricliphane
1074. H+ + NADPH + O2 + Tabersonine <-> H2O + NADP+ + Lochnericine
   With reduced flavin or flavoprotein as one donor, and incorporation of one atom of oxygen (EC 1.14.14): Catharanthus roseus TEX1 (A0A343URW6), TEX2 (A0A343URW7)
1075. Tabersonine <-> Horhammericine
1076. Levopimarinal <-> L-Pimaric acid
1077. Neoabietal <-> Neoabietic acid
1078. 3 O2 + Coproporphyrinogen III <-> 3 H2O2 + Coproporphyrin III
   protoporphyrinogen oxidase (EC 1.3.3.4): Bacillus subtilis cgoX (P32397)
   cofactors: FAD
1079. O2 + Coproporphyrinogen III <-> 2 H2O + 2 CO2 + Protoporphyrinogen IX
1080. 27-O-Demethyl-rifamycin SV <-> Rifamycin
1081. 3-Amino-4,7-dihydroxycoumarin <-> 3-Amino-4,7-dihydroxy-8-chlorocoumarin
1082. Daunorubicin <-> (13S)-13-Dihydrodaunorubicin
1083. 19-Hydroxytabersonine <-> Horhammericine
1084. Lochnericine <-> Horhammericine
1085. Rifamycin <-> Rifamycin S
1086. ATP + NAD+ <-> NADH + H+ + 3'-Keto-3'-deoxy-ATP
1087. 3'-Keto-3'-deoxy-ATP <-> Diphosphate + 3'-Keto-3'-deoxy-AMP
1088. 3'-Keto-3'-deoxy-AMP <-> 3'-Amino-3'-deoxy-AMP
1089. 2 H2O2 <-> 2 H2O + O2
   Peroxidase (EC 1.11.1): Rattus norvegicus
   catalase (EC 1.11.1.6): Aspergillus niger catR (P55303); Bacillus altitudinis W6AYH3; Bacteroides fragilis katA (P45737); Bordetella pertussis katA (P0A323); Bos taurus CAT (P00432); Brucella abortus katA (P0A327); Burkholderia pseudomallei; Escherichia coli katE (P21179); Helicobacter pylori katA (P77872); Homo sapiens CAT (P04040); Listeria seeligeri kat (P24168); Micrococcus luteus katA (P29422); Neurospora crassa cat-1 (Q9C168); Proteus mirabilis katA (P42321); Pseudomonas aeruginosa katB (Q59635); Pseudomonas syringae katB (P46206); Saccharomyces cerevisiae; Serratia marcescens; Synechocystis sp. katG (P73911); Thermus thermophilus; Xanthomonas campestris
   monophenol monooxygenase (EC 1.14.18.1): Agaricus bisporus PPO2 (O42713); Concholepas concholepas P84619, P84620
   catalase-peroxidase (EC 1.11.1.21): Escherichia coli katG (P13029); Mycobacterium smegmatis; Mycobacterium tuberculosis
   inhibitors (-): 3-Amino-1,2,4-triazole; Azide; Cyanide; Hydroxylamine; O-Ethyl hydroxylamine; O-Methyl hydroxylamine; o-Dianisidine
   cofactors: Heme; Mn2+
1090. 3 H2O + GTP <-> Diphosphate + Formate + 2,5-Diamino-6-hydroxy-4-(5'-phosphoribosylamino)-pyrimidine
   GTP cyclohydrolase II (EC 3.5.4.25): Escherichia coli ribA (P0A7I7)
   cofactors: Mg2+
1091. H2O + 1D-myo-Inositol 3-phosphate <-> Phosphate + myo-Inositol
   inositol-phosphate phosphatase (EC 3.1.3.25): Bos taurus IMPA1 (P20456); Escherichia coli; Homo sapiens IMPA1 (P29218); Lilium longiflorum; Rattus norvegicus Impa1 (P97697)
   activators (+): Mg2+
   inhibitors (-): Ca2+; Cu2+; Li+; Mn2+; myo-Inositol 4-phosphate
   cofactors: Mg2+
1092. H2O + AMP <-> NH3 + IMP
   AMP deaminase (EC 3.5.4.6): Arabidopsis thaliana AMPD (O80452); Dictyostelium discoideum amdA (Q54DD0); Homo sapiens AMPD1 (P23109), AMPD3 (Q01432), AMPD2 (Q01433); Pisum sativum
   activators (+): ADP; ATP; Li2SO4; dATP
   inhibitors (-): GTP; Phosphate
1093. NAD+ + myo-Inositol <-> NADH + H+ + 2,4,6/3,5-Pentahydroxycyclohexanone
   inositol 2-dehydrogenase (EC 1.1.1.18): Bacillus subtilis iolG (P26935)
1094. ATP + AMP <-> 2 ADP
   adenylate kinase (EC 2.7.4.3): Arabidopsis thaliana ADK1 (O82514), ADK2 (Q9FK35); Bacillus subtilis adk (P16304); Bordetella pertussis adk (J7RC67); Bos taurus AK2 (P08166), AK4 (Q0VCP1); Cyprinus carpio ak1 (P12115); Escherichia coli adk (P69441); Gallus gallus AK1 (P05081); Geobacillus stearothermophilus adk (P27142); Homo sapiens AK1 (P00568), AK7 (Q96M32), AK8 (Q96MA6); Oryctolagus cuniculus; Penicillium chrysogenum ADK1 (B6GZ61); Saccharomyces cerevisiae ADK1 (P07170)
   nucleoside-triphosphate---adenylate kinase (EC 2.7.4.10): Bos taurus AK3 (P08760); Homo sapiens AK4 (P27144)
   guanylate kinase (EC 2.7.4.8): Arabidopsis thaliana GK-1 (P93757)
   nucleoside-phosphate kinase (EC 2.7.4.4): Homo sapiens AK9 (Q5TCS8)
   inhibitors (-): 3'-O-(4-Benzoyl)benzoyl ATP; Bis(5'-adenosyl) pentaphosphate
   cofactors: Mg2+
1095. 1D-myo-Inositol 3-phosphate <-> D-Glucose 6-phosphate
   inositol-3-phosphate synthase (EC 5.5.1.4): Arabidopsis thaliana IPS1 (P42801), IPS2 (Q38862), IPS3 (Q9LX12); Arthrospira platensis; Euglena gracilis; Oryza sativa RINO1 (O64437); Pinus ponderosa; Rattus norvegicus Isyna1 (Q6AYK3); Saccharomyces cerevisiae INO1 (P11986); Vigna radiata MIPS (A8WEL5)
   activators (+): K+; Li+; NH4+; Na+
   inhibitors (-): 2-Deoxy-D-glucose 6-phosphate; 2-Deoxyglucitol 6-phosphate; 2-Deoxyglucose 6-phosphate; Ca2+; Mg2+
   cofactors: NAD+
1096. ATP + myo-Inositol <-> ADP + 1D-myo-Inositol 3-phosphate